A KEGG ortholog group

[Functional classification]
KEGG Orthology (KO) > Brite Hierarchies > Protein families: signaling and cellular processes > Transporters
Transporters > Solute carrier family (SLC) > SLC35: Nucleoside-sugar transporter

This ortholog is solute carrier family 35, member F3/4.
KEGG ortholog K15288
Symbol: SLC35F3_4

[Genes in model organisms]
Homo sapiens (human): SLC35F3, SLC35F4
Mus musculus (house mouse): Slc35f3, Slc35f4
Drosophila melanogaster (fruit fly): CG42322
Caenorhabditis elegans (nematode): Y73B6BL.31
Rattus norvegicus (rat): Slc35f4, Slc35f3
Danio rerio (zebrafish): slc35f4, slc35f3b, 101883296, slc35f3a

[Cross-references]
TC: 2.A.7.24.2 2.A.7.24.3 2.A.7.24.8

[References]
Zhang K et al. Genetic implication of a novel thiamine transporter in human hypertension. J Am Coll Cardiol 63:1542-55 (2014) doi:10.1016/j.jacc.2014.01.007
